Relations of Homo sapiens FCRL5 in Comparative Toxicogenomics Database, through Pathway Commons

FCRL5 is affected by Arsenic Trioxide [PMID 20458559]; benzo[a]pyrene [PMID 27901495]; lead(0) [PMID 19921347]; levonorgestrel [PMID 19074003]; silicon dioxide [PMID 25895662]; testosterone undecanoate [PMID 19074003].